RHEA:63508: fatty acid alpha-dioxygenase

Enzyme classification: EC 1.13.11.92, fatty acid alpha-dioxygenase
Equation: a 1,2-saturated fatty acid + O2 = a (2R)-2-hydroperoxy fatty acid
Left side:
- a 1,2-saturated fatty acid [2-saturated fatty acid anion]: CHEBI:83955; formula C2H2O2R, charge -1; SMILES *CC(=O)[O-]
- O2 [dioxygen]: CHEBI:15379; formula O2, charge 0; SMILES O=O
Right side:
- a (2R)-2-hydroperoxy fatty acid [(2R)-2-hydroperoxy fatty acid anion]: CHEBI:147340; formula C2H2O4R, charge -1; SMILES *[C@@H](OO)C(=O)[O-]
Reaction SMILES (left to right): *CC(=O)[O-].O=O>>*[C@@H](OO)C(=O)[O-]
Status: approved, chemically balanced.
Gene Ontology function: GO:0102672 fatty acid alpha-dioxygenase activity
Cross-references: MetaCyc RXN-4121; KEGG R12771
General form of 7 reaction(s):
- (9Z,12Z,15Z)-octadecatrienoate + O2 = (R)-2-hydroperoxy-(9Z,12Z,15Z)-octadecatrienoate (RHEA:16329)
- hexadecanoate + O2 = (2R)-2-hydroperoxyhexadecanoate (RHEA:63836)
- dodecanoate + O2 = (2R)-2-hydroperoxydodecanoate (RHEA:63852)
- tetradecanoate + O2 = (2R)-2-hydroperoxytetradecanoate (RHEA:63856)
- (9Z,12Z)-octadecadienoate + O2 = (2R,9Z,12Z)-2-hydroperoxyoctadecadienoate (RHEA:63860)
- octadecanoate + O2 = (2R)-2-hydroperoxyoctadecanoate (RHEA:63864)
- (9Z)-octadecenoate + O2 = (2R,9Z)-2-hydroperoxyoctadecenoate (RHEA:63868)

Enzymes curated in Swiss-Prot (3 proteins, 3 organisms):
- Arabidopsis thaliana (Mouse-ear cress): DOX1, Alpha-dioxygenase 1 (Q9SGH6; physiological direction left-to-right; experimental; PMID:10455113)
- Nicotiana tabacum (Common tobacco): PIOX, Alpha-dioxygenase PIOX (A0A1S3ZX38; physiological direction left-to-right; experimental; PMID:9724698)
- Oryza sativa subsp. japonica (Rice): PIOX, Alpha-dioxygenase PIOX (Q2QRV3; physiological direction left-to-right; experimental; PMID:11909851, PMID:18596034)

Literature: PMID:15100225, PMID:10455113, PMID:18760499, PMID:10938370, PMID:11909851
